Possible Homo sapiens genes, matched automatically to the figure's text: GRB2, PTEN, STAMBP, NF1, PDK1, STRADA, TSC1, RHEB, MTOR

Caption: The mTOR pathway can become hyperactive (thick lines) by mutations of genes encoding upstream regulators (TSC1, TSC2, STRADA, PTEN or NF-1), components of the pathways that converge on TCS1/2, such as RAF, AKT, PI3K and also of mTOR (highlighted in red). The recent discovery of HPV16 E6 in FCD type IIa and IIb along with other DNA viruses suggest that an infectious etiology can contribute to the pathogenesis of this condition. Together, activated mTOR pathway results in abnormally increased cell growth and proliferation that could account for the anatomical lesions encountered in cortical dysplasias. In addition, enhanced mTOR signaling can modify the expression of neurotransmitter receptors and ion channels, which can change membrane properties and synaptic organization leading to neuronal hyperexcitability. Both morphological and functional alterations at the cellular and circuit levels may lead to epilepsy, focal deficits and cognitive dysfunction in patients with cortical dysplasias.; ; ; ; ; ; ; ;
Paper: PATHOGENETIC MECHANISMS OF FOCAL CORTICAL DYSPLASIA. Isaac Marin-Valencia, et al. Epilepsia. ;55(7):970-978. PMC4107035, FIGURE 3
Pathway figure: PATHOGENETIC MECHANISMS OF FOCAL CORTICAL DYSPLASIA
